Disease: High density lipoprotein cholesterol level quantitative trait locus
KEGG disease H03127
Category: Inherited metabolic disorder

High-density lipoprotein cholesterol (HDL-C) levels represent a quantitative trait influenced by multiple genetic loci, collectively termed high density lipoprotein cholesterol level quantitative trait loci (HDLCQs). HDLs play a major anti-atherogenic role by transporting cholesterol from peripheral tissues to the liver. Epidemiologic evidence links low HDL-C levels with increased risk of coronary heart disease.

## Genes
- (HDLCQ6) SCARB1 (scavenger receptor class B member 1)
- (HDLCQ10) CETP (cholesteryl ester transfer protein)
- (HDLCQ11) LPL (lipoprotein lipase)
- (HDLCQ12) LIPC (lipase C, hepatic type)

## Pathways
- Neuroendocrine signaling pathway of hypothalamus-pituitary axis (hsa04900)

## Networks
- CRH-ACTH-cortisol signaling (nt06310)

## Classification
- Human diseases in ICD-11 classification > 05 Endocrine, nutritional or metabolic diseases > Metabolic disorders > Disorders of lipoprotein metabolism or certain specified lipidaemias > 5C80  Hyperlipoproteinaemia
- Pathway-based classification of diseases > Endocrine system > nt06310  CRH-ACTH-cortisol signaling

## Cross-references
- ICD-11: 5C80
- OMIM: 610762 143470 238600 612797

## References
- Vergeer M et al. Genetic variant of the scavenger receptor BI in humans. N Engl J Med 364:136-45 (2011) PMID:21226579 [HDLCQ6]
- Zhong S et al. Increased coronary heart disease in Japanese-American men with mutation in the cholesteryl ester transfer protein gene despite increased HDL levels. J Clin Invest 97:2917-23 (1996) PMID:8675707 [HDLCQ10]
- Henderson HE et al. Amino acid substitution (Ile194----Thr) in exon 5 of the lipoprotein lipase gene causes lipoprotein lipase deficiency in three unrelated probands. Support for a  multicentric origin. J Clin Invest 87:2005-11 (1991) PMID:1674945 [HDLCQ11]
- Kathiresan S et al. Polymorphisms associated with cholesterol and risk of cardiovascular events. N Engl J Med 358:1240-9 (2008) PMID:18354102 [HDLCQ12]
